Organism: Homo sapiens
EC: 1.14.15.15
Location: Mitochondrion membrane
General function: Involved in monooxygenase activity
Specific function: Catalyzes the first step in the oxidation of the side chain of sterol intermediates; the 27-hydroxylation of 5-beta-cholestane-3-alpha,7-alpha,12-alpha-triol. Has also a vitamin D3-25-hydroxylase activity.
Domains: p450 (PF00067)

Reactions:
reaction R04806 (experimental data)
reaction R04807 (experimental data)
reaction R08505 (experimental data)
7 alpha,26-Dihydroxy-4-cholesten-3-one + Oxygen + NADPH+Hydrogen Ion = 7alpha-Hydroxy-3-oxo-4-cholestenoate + NADP+Water (experimental data; R08725)
reaction R08726 (experimental data)
3 alpha,7 alpha,26-Trihydroxy-5beta-cholestane = 3a,7a-Dihydroxy-5b-cholestan-26-al (experimental data; R08758)
27-Deoxy-5b-cyprinol = 3a,7a,12a-Trihydroxy-5b-cholestan-26-al (experimental data; R08759)
reaction R08760 (experimental data)
reaction R08761 (experimental data)

Pathways:
27-Hydroxylase Deficiency (SMP00720); Cerebrotendinous Xanthomatosis (CTX) (SMP00315); cholecalciferol biosynthesis; Congenital Bile Acid Synthesis Defect Type II (SMP00314); Congenital Bile Acid Synthesis Defect Type III (SMP00318); Familial Hypercholanemia (FHCA) (SMP00317); PPAR signaling pathway (map03320); Primary bile acid biosynthesis (map00120); Primary bile acid biosynthesis (map00120); Zellweger Syndrome (SMP00316)

Associated metabolites:
Heme; NADP; NADPH; Vitamin D3 (PMID 10541881, 15207715, 15369780, 15574355, 16158255, 20619365, 15353333); 3beta-Hydroxy-5-cholestenoic acid; 7 alpha,26-Dihydroxy-4-cholesten-3-one; 7a,12a-Dihydroxy-5b-cholestan-3-one; 3a,7a-Dihydroxy-5b-cholestane; 5beta-Cholestane-3alpha,7alpha,12alpha-triol; 27-Deoxy-5b-cyprinol; Cholesterol; Oxygen; Water; Ergocalciferol (PMID 20511052, 16516540, 15574355, 15764712, 16816472); Coprocholic acid; 3 alpha,7 alpha,26-Trihydroxy-5beta-cholestane; Hydrogen Ion; 27-Hydroxycholesterol; 7alpha-Hydroxy-3-oxo-4-cholestenoate; 3a,7a-Dihydroxy-5b-cholestan-26-al; 3a,7a,12a-Trihydroxy-5b-cholestan-26-al; Bile acid

Gene Ontology:
Biological process: cholesterol metabolic process; xenobiotic metabolic process; bile acid biosynthetic process
Cellular component: mitochondrial inner membrane; mitochondrial matrix
Function: cation binding; catalytic activity; binding; metal ion binding; transition metal ion binding; oxidoreductase activity; electron carrier activity; iron ion binding; monooxygenase activity; heme binding; ion binding
Molecular function: iron ion binding; vitamin D3 25-hydroxylase activity; cholesterol 26-hydroxylase activity; cholestanetriol 26-monooxygenase activity; electron carrier activity; steroid hydroxylase activity; heme binding
Process: metabolic process; oxidation reduction

References:
PMID 14702039, PMID 15489334, PMID 1708392, PMID 7690968, PMID 8514861, PMID 2019602, PMID 7915755, PMID 9186905, PMID 9790667, PMID 12000359

Protein: Sterol 26-hydroxylase, mitochondrial (gene CYP27A1, UniProt Q02318, HMDBP01037, locus 2q33-qter); also called 5-beta-cholestane-3-alpha,7-alpha,12-alpha-triol 27-hydroxylase, Cytochrome P-450C27/25, Cytochrome P450 27, Sterol 27-hydroxylase, Vitamin D(3) 25-hydroxylase